Curated chemical-gene interactions, Comparative Toxicogenomics Database
Organism: Equus caballus

The compound results in decreased expression of mRNA:
- MMP1 (PMID 15077693)

Compound: Oxytetracycline (MeSH D010118)
